Pathway figure: Possible pathways involved in tumorigenesis, angiogenesis and cell apoptosis
Paper: Significant Decreased Expressions of CaN, VEGF, SLC39A6 and SFRP1 in MDA-MB-231 Xenograft Breast Tumor Mice Treated with Moringa oleifera Leaves and Seed Residue (MOLSr) Extracts. Wai Feng Lim, et al. Nutrients. 2020 Oct;12(10):2993. PMC7601446, F4
Text mining of the figure suggests these Homo sapiens genes: VEGFD, VEGFB, PGF, VEGFA, VEGFC, FLT1, FLT4, KDR, NFATC1, NFATC2, NFATC3, NFATC4, NFAT5

Caption: Possible pathways involved in tumorigenesis, angiogenesis and cell apoptosis. (a) Angiogenesis pathway in non-treated tumor cells. (1) Tumor cells secrete VEGF into the extracellular matrix and then bind to VEGFR on endothelial cells to activate the NFAT signaling cascade for VEGF-induced angiogenesis. (2) VEGFR pathway activates phospholipase Cγ (PLCγ) and releases calcium via inositol-1,4,5-triphosphate (IP3) to activate calcineurin (CaN) activity via calmodulin (a calcium-binding protein). Activated CaN regulates NFAT dephosphorylation to enter into nucleus to regulate cyclooxygenase-2 (COX-2) gene expression that can stimulate angiogenesis process. (3) VEGF-mediated angiogenesis induces more VEGF secretion for blood vessel formation. (b) Anti-angiogenesis pathway in M1S9-treated tumor cells. (4) M1S9 extract might inhibit CaN activity without inducing NFAT pathway. As a consequence, it will limit (5) VEGF release from tumor cell and limit (6) the dimer formation of VEGF to VEGF-R. (c) Apoptosis pathway in M1S9-treated tumor cells. (7) M1S9 extract activates caspase-8 in tumor cell that govern the apoptosis pathway (adapted and modified from Zhao et al., 2016).
